Pathway figure: Nanomedicine: A Promising Way to Manage Alzheimer’s Disease
Paper: Nanomedicine: A Promising Way to Manage Alzheimer’s Disease. Nazeer Hussain Khan, et al. Front Bioeng Biotechnol. 2021;9:630055. PMC8120897, F4

Caption: The role of nanoparticles in overcoming the BBB for efficient delivery of therapeutic moieties to treat AD. (A) Image of human brain. (B) Components of the BBB. (C) Functionalized nanoparticles (NPs) for imaging and targeted drug delivery to the AD brain. (D) Different pathways of transport (a–e) across BBB utilized by functionalized NPs. (a) Transport of NPs through cellular transport proteins; (b) transport of NPs through tight junctions; (c) transport of NPs via receptor-mediated transcytosis; (d) transport of NPs via transcellular pathway following diffusion, specifically adopted by gold NPs; (e) transport of cationic NPs and liposomes via adsorption-mediated transcytosis. (E) Effect of functionalized NPs in treating AD via the degradation of tau aggregates and efflux of Aβ fibrils after getting solubilized by the NPs. AD: Alzheimer’s disease; NPs: Nanoparticles; BBB: Blood–brain barrier.
